Pathway: lipopolysaccharide biosynthesis
Organism: Burkholderia mallei (strain NCTC 10247)

Class: Bacterial outer membrane biogenesis

Member: 2-dehydro-3-deoxyphosphooctonate aldolase, gene kdsA (BMA10247_1467), UniProt A3ML78, EC 2.5.1.55
  D-arabinose 5-phosphate + phosphoenolpyruvate + H2O = 3-deoxy-alpha-D-manno-2-octulosonate-8-phosphate + phosphate [RHEA:14053]
  Location: Cytoplasm
  Evidence for the pathway: by sequence model
Member: 3-deoxy-manno-octulosonate cytidylyltransferase, gene kdsB (BMA10247_2153), UniProt A3MN47, EC 2.7.7.38
  3-deoxy-alpha-D-manno-oct-2-ulosonate + CTP = CMP-3-deoxy-beta-D-manno-octulosonate + diphosphate [RHEA:23448]
  Location: Cytoplasm
  Evidence for the pathway: by sequence model
